OptFlux repository model iCyh755: Valine, leucine and isoleucine biosynthesis
Organism: an organism that the file does not name
16 reactions and 10 genes.
The model file names no subsystems; reactions are grouped by the subsystem or pathway that their identifiers have in BiGG, VMH, KEGG or MetaCyc, so a group may be only a fragment of its pathway.

- D-Citramalate <=> H2O + Citraconate in the cytosol. (R)-2-Methylmalate hydro-lyase (EC 4.2.1.35), encoded by Cyan8802_0214 and Cyan8802_3810.
- H2O + Citraconate <=> D-erythro-3-Methylmalate in the cytosol. 2-methylmaleate hydro-lyase (EC 4.2.1.35), encoded by Cyan8802_0214 and Cyan8802_3810.
- NAD + D-erythro-3-Methylmalate => NADH + CO2 + 2-Oxobutyrate in the cytosol. erythro methyl malate dehydrogenase (EC 1.1.1.85), encoded by Cyan8802_0347.
- Pyruvate + H+ + 2-Oxobutyrate => CO2 + 2-Aceto-2-hydroxybutanoate in the cytosol. 2-aceto-2-hydroxybutanoate synthase (EC 2.2.1.6), encoded by Cyan8802_4208 and Cyan8802_0929 and Cyan8802_3652.
- 2-Aceto-2-hydroxybutanoate <=> (R)-3-Hydroxy-3-methyl-2-oxopentanoate in the cytosol. (S)-2-Aceto-2-hydroxybutanoate:NADP+ oxidoreductase (isomerizing) (EC 1.1.1.86), encoded by Cyan8802_1020.
- H+ + NADPH + (R)-3-Hydroxy-3-methyl-2-oxopentanoate => NADP + 2,3-Dihydroxy-3-methylvalerate in the cytosol. (R)-2,3-Dihydroxy-3-methylpentanoate:NADP+ oxidoreductase (EC 1.1.1.86), encoded by Cyan8802_1020.
- 2,3-Dihydroxy-3-methylvalerate => H2O + 3MOP in the cytosol. (R)-2,3-Dihydroxy-3-methylpentanoate hydro-lyase (EC 4.2.1.9), encoded by Cyan8802_2999.
- 2-Ethyl-2-hydroxysuccinate <=> H2O + cpd2e2be in the cytosol. (R)-2-Ethylmalate hydro-lyase (EC 4.2.1.35), encoded by Cyan8802_0214 and Cyan8802_3810.
- H2O + cpd2e2be <=> 2-Ethyl-3-hydroxysuccinate in the cytosol. 2-Ethylmaleate hydro-lyase (EC 4.2.1.35), encoded by Cyan8802_0214 and Cyan8802_3810.
- H2O + Acetyl-CoA + 3-Methyl-2-oxobutanoate => H+ + CoA + 2-Isopropylmalate in the cytosol. 3-Carboxy-3-hydroxy-4-methylpentanoate 3-methyl-2-oxobutanoate-lyase (EC 2.3.3.13), encoded by (Cyan8802_0462) or (Cyan8802_0860).
- 2-Isopropylmalate <=> H2O + 2-Isopropylmaleate in the cytosol. 2-Isopropylmalate hydro-lyase (EC 4.2.1.33), encoded by Cyan8802_0214 and Cyan8802_3810.
- 3-Isopropylmalate <=> H2O + 2-Isopropylmaleate in the cytosol. 3-Isopropylmalate hydro-lyase (EC 4.2.1.33), encoded by Cyan8802_0214 and Cyan8802_3810.
- NAD + 3-Isopropylmalate => NADH + H+ + 2-isopropyl-3-oxosuccinate in the cytosol. 3-Isopropylmalate:NAD+ oxidoreductase (EC 1.1.1.85), encoded by Cyan8802_0347.
- H+ + 2-isopropyl-3-oxosuccinate => CO2 + 4MOP in the cytosol. 2-Oxo-4-methyl-3-carboxypentanoate decarboxylation, no gene assigned.
- H+ + NADPH + 2-Oxo-3-hydroxyisovalerate => NADP + 2,3-Dihydroxy-isovalerate in the cytosol. (R)-2,3-Dihydroxy-3-methylbutanoate:NADP+ oxidoreductase (EC 1.1.1.86), encoded by Cyan8802_1020.
- H2O + Pyruvate + Acetyl-CoA => H+ + CoA + Citramalate in the cytosol. Citramalate synthase (EC 2.3.1.182), encoded by Cyan8802_0462 or Cyan8802_0860.